Curated chemical-gene interactions, Comparative Toxicogenomics Database
Organism: Mus musculus

Interactions in context:
- the compound inhibits the reaction [deoxynivalenol results in increased degradation of HSPA5 protein] (PMID 19336499)

Compound: phenylalanyl-glycyl-NHO-Bz (MeSH C412454)
